L-arginine biosynthesis in Oceanobacillus iheyensis (strain DSM 14371 / CIP 107618 / JCM 11309 / KCTC 3954 / HTE831)

Class: Amino-acid biosynthesis

Regulator: Arginine repressor, gene argR (OB1875), UniProt Q8CXE2
  Location: Cytoplasm
  Function: Regulates arginine biosynthesis genes.

Sub-pathway: L-ornithine and N-acetyl-L-glutamate from L-glutamate and N(2)-acetyl-L-ornithine (cyclic)
Step 1 of 1: Arginine biosynthesis bifunctional protein ArgJ, gene argJ (OB1076), UniProt Q8CUN1, EC 2.3.1.35, 2.3.1.1
  N(2)-acetyl-L-ornithine + L-glutamate = N-acetyl-L-glutamate + L-ornithine [RHEA:15349]
  L-glutamate + acetyl-CoA = N-acetyl-L-glutamate + CoA + H(+) [RHEA:24292]
  Location: Cytoplasm
  Function: Catalyzes two activities which are involved in the cyclic version of arginine biosynthesis: the synthesis of N-acetylglutamate from glutamate and acetyl-CoA as the acetyl donor, and of ornithine by transacetylation between N(2)-acetylornithine and glutamate.
  Evidence for the pathway: by sequence model

Sub-pathway: N(2)-acetyl-L-ornithine from L-glutamate
Step 1 of 4: Arginine biosynthesis bifunctional protein ArgJ, gene argJ (OB1076), UniProt Q8CUN1, EC 2.3.1.35, 2.3.1.1
  N(2)-acetyl-L-ornithine + L-glutamate = N-acetyl-L-glutamate + L-ornithine [RHEA:15349]
  L-glutamate + acetyl-CoA = N-acetyl-L-glutamate + CoA + H(+) [RHEA:24292]
  Location: Cytoplasm
  Function: Catalyzes two activities which are involved in the cyclic version of arginine biosynthesis: the synthesis of N-acetylglutamate from glutamate and acetyl-CoA as the acetyl donor, and of ornithine by transacetylation between N(2)-acetylornithine and glutamate.
  Evidence for the pathway: by sequence model
Step 2 of 4: Acetylglutamate kinase, gene argB (OB1077), UniProt Q8CUN0, EC 2.7.2.8
  N-acetyl-L-glutamate + ATP = N-acetyl-L-glutamyl 5-phosphate + ADP [RHEA:14629]
  Location: Cytoplasm
  Function: Catalyzes the ATP-dependent phosphorylation of N-acetyl-L-glutamate.
  Evidence for the pathway: by sequence model
Step 3 of 4: N-acetyl-gamma-glutamyl-phosphate reductase, gene argC (OB1075), UniProt Q8CUN2, EC 1.2.1.38
  N-acetyl-L-glutamate 5-semialdehyde + phosphate + NADP(+) = N-acetyl-L-glutamyl 5-phosphate + NADPH + H(+) [RHEA:21588]
  Location: Cytoplasm
  Function: Catalyzes the NADPH-dependent reduction of N-acetyl-5-glutamyl phosphate to yield N-acetyl-L-glutamate 5-semialdehyde.
  Evidence for the pathway: by sequence model
Step 4 of 4: Acetylornithine aminotransferase, gene argD (OB1078), UniProt Q8CUM9, EC 2.6.1.11
  N(2)-acetyl-L-ornithine + 2-oxoglutarate = N-acetyl-L-glutamate 5-semialdehyde + L-glutamate [RHEA:18049]
  Cofactors: pyridoxal 5'-phosphate
  Location: Cytoplasm
  Evidence for the pathway: by sequence model

Sub-pathway: carbamoyl phosphate from bicarbonate
Step 1 of 1: Carbamoyl phosphate synthase small chain, gene carA (OB1490), UniProt Q8CXH8, EC 6.3.5.5
  hydrogencarbonate + L-glutamine + 2 ATP + H2O = carbamoyl phosphate + L-glutamate + 2 ADP + phosphate + 2 H(+) [RHEA:18633]
  L-glutamine + H2O = L-glutamate + NH4(+) [RHEA:15889]
  Evidence for the pathway: by sequence model

Sub-pathway: L-arginine from L-ornithine and carbamoyl phosphate
Step 1 of 3: Ornithine carbamoyltransferase, gene argF (OB0460), UniProt Q8ET05, EC 2.1.3.3
  carbamoyl phosphate + L-ornithine = L-citrulline + phosphate + H(+) [RHEA:19513]
  Location: Cytoplasm
  Function: Reversibly catalyzes the transfer of the carbamoyl group from carbamoyl phosphate (CP) to the N(epsilon) atom of ornithine (ORN) to produce L-citrulline.
  Evidence for the pathway: by sequence model
Step 2 of 3: Argininosuccinate synthase, gene argG (OB3129), UniProt Q8ELT8, EC 6.3.4.5
  L-citrulline + L-aspartate + ATP = 2-(N(omega)-L-arginino)succinate + AMP + diphosphate + H(+) [RHEA:10932]
  Location: Cytoplasm
  Evidence for the pathway: by sequence model
Step 3 of 3: Argininosuccinate lyase, gene argH (OB3128), UniProt Q8ELT9, EC 4.3.2.1
  2-(N(omega)-L-arginino)succinate = fumarate + L-arginine [RHEA:24020]
  Location: Cytoplasm
  Evidence for the pathway: by sequence model
